EC 2.3.2.7: aspartyltransferase

Class: Transferases (EC 2.-.-.-) > Acyltransferases (EC 2.3.-.-) > Aminoacyltransferases (EC 2.3.2.-)
Reaction catalysed:
- hydroxylamine + L-asparagine + H(+) = beta-L-aspartylhydroxamate + NH4(+)
Rhea reactions: hydroxylamine + L-asparagine + H(+) = beta-L-aspartylhydroxamate + NH4(+) (RHEA:11252)
